Organism: Salmonella schwarzengrund (strain CVM19633)

Member: Bifunctional protein GlmU, gene glmU (SeSA_A4071), UniProt B4TN27, EC 2.7.7.23, 2.3.1.157
  alpha-D-glucosamine 1-phosphate + acetyl-CoA = N-acetyl-alpha-D-glucosamine 1-phosphate + CoA + H(+) [RHEA:13725]
  N-acetyl-alpha-D-glucosamine 1-phosphate + UTP + H(+) = UDP-N-acetyl-alpha-D-glucosamine + diphosphate [RHEA:13509]
  Cofactors: Mg(2+)
  Location: Cytoplasm
  Evidence for the pathway: by sequence model

Pathway: LPS lipid A biosynthesis (bacterial outer membrane biogenesis) in Salmonella schwarzengrund (strain CVM19633).
